# galactarate dehydratase (D-galactarate dehydratase, garD, UniProt P39829)

Organism: Escherichia coli K-12
EC: 4.2.1.42

## Function
Involved in hydro-lyase activity. D-galactarate = 5-dehydro-4-deoxy-D-glucarate + H(2)O.

## Reactions catalysed
Galactaric acid => Water + 5-dehydro-4-deoxy-D-glucarate(2−)